Pathway figure: Differentially expressed genes in digestion and metabolism pathway between grass carp before and after food habit transition from transcriptome analysis
Paper: Transcriptome analysis of food habit transition from carnivory to herbivory in a typical vertebrate herbivore, grass carp Ctenopharyngodon idella. Shan He, et al. BMC Genomics. 2015;16(1):15. PMC4307112, Figure 6
Automatic matches of the figure's words to Homo sapiens gene names (unchecked): FAS, FOXO1, INS, AR, CTRL, PLAT, PIR, CFTR

Caption: Differentially expressed genes in digestion and metabolism pathway between grass carp before and after food habit transition from transcriptome analysis. The most important pathways are insulin signaling and PPAR signaling (A), pancreatic secretion (B), protein digestion and absorption (C), bile secretion (D), gastric acid secretion (E). The colors of rectangles were shaded according to the different expression (red: the mRNA expression levels of fish in Group C were significantly higher than those in Group A (FDR ≤ 0.001, the absolute value of log2[Ratio] ≥ 1); green: the mRNA expression levels of fish in Group C were significantly lower than those in Group A (FDR ≤ 0.001, the absolute value of log2[Ratio] ≥ 1)). All of these genes were not differentially expressed between Groups A and B.
